# probable transposase (PA3434)

Organism: Pseudomonas aeruginosa PAO1
Location: Cytoplasmic
General function: transposition, DNA-mediated, DNA repair
Specific function: DNA binding, transposase activity

## Reactions
IS30-Insertion-Sequences => IS30-with-Integrated-Transposon

## Gene Ontology
Function: DNA binding; transposase activity
Process: transposition, DNA-mediated; DNA repair